4933438K21Rik (MGI:MGI:1918520)
Organism: Mus musculus
Type: Gene Ontology causal activity model

Annotated activities:
- 4933438K21Rik acts causally upstream of or within cellular response to starvation [PMID 23260145]